MNXR197023: reaction in the MetaNetX namespace

Reaction: (2Z,4E)-2-hydroxy-6-oxohepta-2,4-dienoate + CO2 = 2-hydroxy-3-carboxy-6-oxo-hepta-2,4-dienoate + H(+)
Mass and charge balanced.
Compounds:
- (2Z,4E)-2-hydroxy-6-oxohepta-2,4-dienoate (MNXM1363900; chebi:144490), C7H7O4, charge -1, SMILES CC(=O)/C=C/C=C(\O)C(=O)[O-]
- CO2 (MNXM13; chebi:16526), CO2, charge 0, SMILES O=C=O
- 2-hydroxy-3-carboxy-6-oxo-hepta-2,4-dienoate (MNXM1368570; metacycM:CPD-19405), C8H6O6, charge -2, SMILES CC(=O)/C=C/C(C(=O)[O-])=C(\O)C(=O)[O-]
- H(+) (MNXM1; mnx:PROTON), H, charge 1, SMILES [H+]
EC numbers: 4.1.1.M8

The same reaction in each source database:
- MetaCyc RXN-18112: 2-hydroxy-3-carboxy-6-oxo-hepta-2,4-dienoate + H+ => (2Z,4E)-2-hydroxy-6-oxohepta-2,4-dienoate + CO2
